SynGO synapse annotation of Slc22a2
GO-CAM causal activity model. Organism: Rattus norvegicus.
Rationale: Fig.2: "OCT2 is predominantly localized in cholinergic neurons and terminals adjacent to the perikarya of motoneurons in the anterior horn of the rat spinal cord" Fig.3: "Localization of OCT2 on SVs at the C-terminal of a cholinergic neuron" - "Surprisingly, our results demonstrated that OCT2 was preferentially localized on SVs (Fig. 3A), although signals could be occasionally seen on the presynaptic membrane." Fig.4: "Localization of OCT2 on SVs in cholinergic presynaptic terminals at NMJs" - Based on the known transmembrane topology of the protein, the "integral component of ... membrane" term was chosen.. Experimental description: - "Immunoelectron microscopy: Rats were anesthetized by intraperitoneal i..."

Annotated activities:
1. activity of Slc22a2 [PMID 23958595]
   occurs in: presynaptic membrane (part of cholinergic synapse (part of spinal cord)) [PMID 23958595]

Gene products: Slc22a2